C20818 <=> C20822
KEGG reaction R10753

Equation
C20818 <=> C20822

Compounds
* C20818 (C20818, C10H16N2O3S)
* C20822 (C20822, C10H14N2O3S)

Pathways
* Carbapenem biosynthesis (map00332)

Comment
* unclear reaction
